Caption: Various signaling cascades can affect mitochondrial physiology, mediate mitochondrial radical formation or are connected to apoptotic signaling. Oxidative stress activates PKCβ leading to serine-phosphorylation of p66Shc, which subsequently translocates to the mitochondrial intermembrane space and associates with the TIM-TOM l protein import complex. Proapoptotic stimuli release p66Shc from the complex and via interaction with cytochrome c hydrogen peroxide is formed, which triggers the permeability transition pore and initiates apoptosis. Mitochondrial translocation has also been reported for p53 and p21Ras. Both molecules are assumed to sequester antiapoptotic proteins of the Bcl-family, thus promoting free radical formation and apoptosis. Furthermore, the stability of p53 is regulated by lysine-acetylation, which competes with ubiquitinylation and subsequent proteasomal degradation. ROS may inactivate SIRT1 by oxidation of an essential structural Zn-finger that may result in p53 accumulation and mitochondrial translocation. Another example is TNF-signaling involving the ceramide pathway that increases mitochondrial superoxide formation at complex III. Mitochondria also respond very sensitively to oxidative stimuli or metabolic cues with enhanced electron leakage and free radical formation. This may alter the composition of mitochondrial nucleoids, protein-DNA complexes, and increase the mtDNA mutation rate. Similar to organization of nuclear DNA, mitochondrial sirtuins may regulate nucleoid plasticity.Abbreviations: SIRT, sirtuin, Ac, acetylation; ROS, reactive oxygen species; MnSOD, manganese superoxide dismutase; Gpx, glutathione peroxidase; mTFA, mitochondrial transcription factor A.
Paper: Signaling processes in endothelial aging in relation to chronic oxidative stress and their potential therapeutic implications. Bernd van der Loo, et al. Exp Physiol. ;94(3):305-310. PMC3987961, F2
Pathway figure: Signaling processes in endothelial aging in relation to chronic oxidative stress and their potential therapeutic implications
